Organism: Homo sapiens
Source: TRRUST v2
Content: regulatory links found by sentence-based text mining and checked by hand

Activated targets (7):
- CD44 (CD44 molecule (IN blood group)): PMID 15901130
- CDC25A (cell division cycle 25A): PMID 22249617
- KL (klotho): PMID 15378028
- POU1F1 (POU class 1 homeobox 1): PMID 22199144
- PTGS2 (prostaglandin-endoperoxide synthase 2): PMID 22898640
- SLC2A3 (solute carrier family 2 member 3): PMID 22706202
- TWIST1 (twist family bHLH transcription factor 1): PMID 22276142

Repressed targets (3):
- BRCA1 (BRCA1 DNA repair associated): PMID 12640109, 16007157
- XPA (XPA, DNA damage recognition and repair factor): PMID 17616660
- CDH1 (cadherin 1): PMID 22276142

Targets reported both ways (1):
- INSR (insulin receptor): PMID 16707431, 17434141

Targets, direction not stated (6):
- CXCL1 (C-X-C motif chemokine ligand 1): PMID 11112786, 7479086
- CRYAB (crystallin alpha B): PMID 17723105
- IL1B (interleukin 1 beta): PMID 15901130
- RAG2 (recombination activating 2): PMID 15713121
- TP53 (tumor protein p53): PMID 20335021
- SP1 (Sp1 transcription factor): PMID 20335021

Transcription factor: HMGA1 (high mobility group AT-hook 1)
